# Lysyl hydroxylase 3 deficiency
KEGG disease H01192
Also called: Bone fragility with contractures arterial rupture and deafness
Category: Congenital malformation

Lysyl hydroxylase 3 (LH3) deficiency is a connective tissue disorder, caused by defects in PLOD3 that encodes LH3. This disease is characterized by congenital malformations severely affecting many tissues and organs and revealing features of several collagen disorders. In addition to lysyl hydroxylase activity, LH3 has also collagen galactosyltransferase and glucosyltransferase activities. It has been reported that one mutation dramatically reduced the sugar-transfer activity of LH3.

Genes
  PLOD3 (procollagen-lysine,2-oxoglutarate 5-dioxygenase 3)

Pathways
  Lysine degradation (hsa00310)
  Other types of O-glycan biosynthesis (hsa00514)

Cross-references
  MeSH: C567320
  OMIM: 612394

References
  Salo AM et al. A connective tissue disorder caused by mutations of the lysyl hydroxylase 3 gene. Am J Hum Genet 83:495-503 (2008) doi:10.1016/j.ajhg.2008.09.004
